Reaction: 5'-L-Phenylalanyl-floxuridine + H2O = floxuridine + L-phenylalanine
Not balanced or not checked.

The same reaction in each source database:
- SABIO-RK: H2O + 5'-L-Phenylalanyl-floxuridine = L-Phenylalanine + 5-Fluorodeoxyuridine

Names: carboxylesterase; alpha-amino-acid esterase
EC numbers: 3.1.1.1 (carboxylesterase); 3.1.1.43 (alpha-amino-acid esterase)
Source identifiers: SABIO-RK 12406
MetaNetX MNXR131296
